Relations of Homo sapiens KLHDC1 in Comparative Toxicogenomics Database, through Pathway Commons

KLHDC1 is affected by Arsenic [PMID 25304211]; Arsenic Trioxide [PMID 20458559]; Resveratrol [PMID 23557933]; benzo[a]pyrene [PMID 27901495, 32234424]; bisphenol A [PMID 31601247]; bisphenol F [PMID 33476716]; butanal [PMID 26079696]; cadmium atom [PMID 33559965]; clorgyline [PMID 19691856]; fulvestrant [PMID 31601247]; leflunomide [PMID 28988120]; nickel atom [PMID 24768652, 25583101]; sodium arsenite [PMID 25879800]; trichostatin A [PMID 24935251].